# Galactose metabolism (PW000821, pae00052)

Organism: Pseudomonas aeruginosa PAO1
Source: PAMDB

## Proteins
Galactitol-specific phosphotransferase enzyme IIA component (gatA, PA4483); Galactitol-specific phosphotransferase enzyme IIB component (gatB, PA4484); Glucokinase (glk, PA3193); PTS system N-acetylglucosamine-specific EIICBA component (nagE, PA3761); PTS system fructose-specific EIIBC component (fruA, PA3560); Phosphoglucomutase (pgm, PA5131); UDP-glucose 4-epimerase (galE, PA1384); UTP--glucose-1-phosphate uridylyltransferase_ (galU, PA2023)

## Metabolites
β-D-glucose 6-phosphate; ADP; Acetic acid; Adenosine triphosphate; Alpha-D-glucose 6-phosphate; D-Galactonate; D-Galactose; D-Glucose; D-Glyceraldehyde 3-phosphate; Dihydroxyacetone phosphate; Fructose 1,6-bisphosphate; Fructose 6-phosphate; Galactitol; Galactitol 1-phosphate; Galactose 1-phosphate; Glucosamine 6-phosphate; Glucose 1-phosphate; Glucose 6-phosphate; Glycerol; Hydrogen ion; Inositol; Lithium; Melibiose; Myoinositol; N-Acetyl-D-Glucosamine 6-Phosphate; N-Acetyl-b-D-galactosamine; NAD; NADH; Pyrophosphate; Pyruvic acid; Sodium; Sucrose; UDP-Glucose; Uridine diphosphategalactose; Uridine triphosphate; Water; alpha-D-Glucose; alpha-Lactose; b-D-Glucose; beta-D-Glucose 6-phosphate; β-D-glucose 1-phosphate

## Reactions of these enzymes among the pathway's metabolites
1. Glucose 1-phosphate + Uridine triphosphate + Hydrogen ion => Pyrophosphate + UDP-Glucose; enzyme: UTP--glucose-1-phosphate uridylyltransferase_ (galU)
2. UDP-Glucose <=> Uridine diphosphategalactose; enzyme: UDP-glucose 4-epimerase (galE)